Type: synthetic organic

Targets:
1. BLT1 receptor [LTB4R] (antagonist; pIC50 8.1; human; PMID 41696851)
2. BLT1 receptor [LTB4R] (antagonist; pKd 6.9; human; PMID 41696851)

Ligand: VI-8